EC 1.3.1.42: 12-oxophytodienoate reductase (BRENDA) (part 2 of 3)
Reaction: 8-[(1R,2R)-3-oxo-2-{(Z)-pent-2-enyl}cyclopentyl]octanoate + NADP+ = (15Z)-12-oxophyto-10,15-dienoate + NADPH + H+

Cofactors:
- in the dimer interface of enzyme, a sulfate ion is bound which forms hydrogen bonds with two arginines of protomer A and one arginine of loop L6 of the partner protomer B. Sulfate ion may mimic the phosphate group of phosphorylated T364; Solanum lycopersicum [Breithaupt 2006]
- flavin (dependent on); Arabidopsis thaliana, Solanum lycopersicum [Strassner 2002]
- flavin (dependent, contains one molar equivalent of noncovalently bound FMN per enzyme subunit); Pseudomonas putida [Craig 1998]
- FMN; Solanum lycopersicum, Triticum aestivum [Breithaupt 2009, Dong 2013]
- FMN (absorption maxima at 280, 374 and 467 nm); Arabidopsis thaliana [Maynard 2020]
- FMN one molecule per enzyme monomer; Arabidopsis thaliana [Fox 2005]
- NADH; Solanum lycopersicum [Hall 2007]
- NADH (dependent); Pseudomonas putida [Craig 1998]
- NADP+; Solanum lycopersicum [Breithaupt 2009]
- NADPH; Pisum sativum, Arabidopsis thaliana, Solanum lycopersicum, Oryza sativa, Zea mays, Triticum aestivum [Matsui 2004, Ishiga 2002, Strassner 2002, Sobajima 2003, Malone 2004, Hall 2007, Engelberth 2007, Gu 2008, Tani 2008, Breithaupt 2009, Li 2011, Dong 2013]
- NADPH (preferred reductant); Zea mays [Vick 1986]

Metals and ions:
- Mg2+; Arabidopsis thaliana, Solanum lycopersicum [Strassner 2002]

Activators (+):
- OPR1 is induced by osmotic stress as well as high salt; Zea mays [Gu 2008]
- enzyme expression is inducible by regulatory suppressor glycopeptides from the fungus Mycosphaerella pinodes, which block the pea defense response induced by elicitors; Pisum sativum [Ishiga 2002]
- isozyme OPR1 is induced by coronatine; Pisum sativum [Matsui 2004]
- isozyme OPR2, i.e. S64, expression is induced by substrate, methyljasmonate, or compatible pathogens, or a suppressor derived from fungus Mycosphaerella pinodes, isozyme OPR2 is induced by coronatine; Pisum sativum [Matsui 2004]
- isozyme OPR4 is induced by coronatine; Pisum sativum [Matsui 2004]
- isozyme OPR6 is induced by coronatine; Pisum sativum [Matsui 2004]
- isozymes OPR3 is slightly induced by coronatine; Pisum sativum [Matsui 2004]
- 2,4,6-trinitrotoluene (expression of oxophytodienoate reductases increases in response to the explosive 2,4,6-trinitrotoluene, 17fold up-regulation of OPR1 in the root); Arabidopsis thaliana [Beynon 2009]
- 2,4,6-trinitrotoluene (expression of oxophytodienoate reductases increases in response to the explosive 2,4,6-trinitrotoluene, 6fold up-regulation of OPR2 in the root); Arabidopsis thaliana [Beynon 2009]
- cis-3-hexen-1-yl acetate (OPR activity almost doubles in cis-3-hexen-1-yl acetate-exposed plants); Zea mays [Engelberth 2007]

Inhibitors (-):
- cortisone; Pseudomonas putida [Craig 1998]
- p-Hydroxybenzaldehyde; Solanum lycopersicum [Breithaupt 2009]
- progesterone; Pseudomonas putida [Craig 1998]

KM:
- 0.013 mM for NADPH; Zea mays [Vick 1986]
- 0.0283 mM for (15Z)-12-oxophyto-10,15-dienoate (pH 7.2, temperature not specified in the publication); Arabidopsis thaliana [Maynard 2020]
- 0.035 mM for (9S,13S)-12-oxophytodienoic acid; Arabidopsis thaliana [Schaller 2000]
- 0.0385 mM for Methyl vinyl ketone (pH 7.2, temperature not specified in the publication); Arabidopsis thaliana [Maynard 2020]
- 0.043 mM for (15Z)-12-oxophyto-10,15-dienoate (pH 7.5, 25°C, recombinant enzyme); Pisum sativum [Ishiga 2002]
- 0.045 mM for 12-oxo-cis-phythodienoic acid; Arabidopsis sp. [Costa 2000]
- 0.05283 mM for 2-Cyclohexen-1-ol (pH 7.5, 25°C); Oryza sativa [Li 2011]
- 0.055 mM for 2-cyclohexen-1-one (pH 7.5, 25°C, recombinant enzyme); Pisum sativum [Ishiga 2002]
- 0.0934 mM for 2-Cyclohexen-1-ol (pH 7.5, 25°C); Oryza sativa [Li 2011]
- 0.115 mM for 2-Cyclohexen-1-ol (pH 7.5, 25°C); Oryza sativa [Li 2011]
- 0.134 mM for 2-Cyclohexen-1-ol (pH 7.5, 25°C); Oryza sativa [Li 2011]
- 0.148 mM for 2-Cyclohexen-1-ol (pH 7.5, 25°C); Oryza sativa [Li 2011]
- 0.19 mM for 12-oxophytodienoic acid; Zea mays [Vick 1986]
- 1.967 mM for 2-methylcyclopent-2-en-1-one (pH 7.2, temperature not specified in the publication); Arabidopsis thaliana [Maynard 2020]
- 2.5 mM for cyclohexenone; Arabidopsis sp. [Costa 2000]
- 4.2 mM for NADH; Zea mays [Vick 1986]
- 4.36 mM for trans-hex-2-enal (pH 7.2, temperature not specified in the publication); Arabidopsis thaliana [Maynard 2020]

kcat:
- for oxidative half-reaction, kox of trans-hex-2-2enal is 0.3 per sec; Solanum lycopersicum [Breithaupt 2006]
- 10.22 s-1 for 2-Cyclohexen-1-ol (pH 7.5, 25°C); Oryza sativa [Li 2011]
- 14 s-1 for trans-hex-2-enal; Solanum lycopersicum [Breithaupt 2006]
- 6.94 s-1 for 2-Cyclohexen-1-ol (pH 7.5, 25°C); Oryza sativa [Li 2011]
- 8.65 s-1 for 2-Cyclohexen-1-ol (pH 7.5, 25°C); Oryza sativa [Li 2011]
- 9.58 s-1 for 2-Cyclohexen-1-ol (pH 7.5, 25°C); Oryza sativa [Li 2011]
- 9.65 s-1 for 2-Cyclohexen-1-ol (pH 7.5, 25°C); Oryza sativa [Li 2011]

Specific activity:
- OPR1-overexpressing lines have seedling root lengths significantly longer than those of wild-type plants when growing on solid medium containing 2 microM 2,4,6-trinitrotoluene, enhanced tolerance to 2,4,6-trinitrotoluene agrees with that observed in transgenic tobacco, OPR1-overexpressing lines 1.1 and 9.4 show enhanced 2,4,6-trinitrotoluene uptake; Arabidopsis thaliana [Beynon 2009]
- OPR2-overexpressing lines have seedling root lengths significantly longer than those of wild-type plants when growing on solid medium containing 2 microM 2,4,6-trinitrotoluene, enhanced tolerance to 2,4,6-trinitrotoluene agrees with that observed in transgenic tobacco; Arabidopsis thaliana [Beynon 2009]
- jasmonic acid deficiency in OPR-interfering RNA plants does not influence resistance to Magnaporthe grisea or the pathogenesis-related gene expressions in these plants; Oryza sativa [Yara 2008]
- 0.6 µmol/min/mg (substrate maleic acid, pH 7.2, temperature not specified in the publication); Arabidopsis thaliana [Maynard 2020]
- 0.6 µmol/min/mg (substrate trans-hex-2-enal, pH 7.2, temperature not specified in the publication); Arabidopsis thaliana [Maynard 2020]
- 13.5 µmol/min/mg (substrate methyl vinyl ketone, pH 7.2, temperature not specified in the publication); Arabidopsis thaliana [Maynard 2020]
- 2 µmol/min/mg (substrate (15Z)-12-oxophyto-10,15-dienoate, pH 7.2, temperature not specified in the publication); Arabidopsis thaliana [Maynard 2020]
- 2.5 µmol/min/mg (substrate 2-methylcyclopent-2-en-1-one, pH 7.2, temperature not specified in the publication); Arabidopsis thaliana [Maynard 2020]
- 22.8 µmol/min/mg (substrate N-ethyl-maleimide, pH 7.2, temperature not specified in the publication); Arabidopsis thaliana [Maynard 2020]
- 26.9 µmol/min/mg (substrate 1,4-benzoquinone, pH 7.2, temperature not specified in the publication); Arabidopsis thaliana [Maynard 2020]

Function:
- evolution (in plants, OPRs belong to the old yellow enzyme family and form multigene families, phylogenetic analysis, structural evolution and functional divergence among OPR paralogues in plants, 6 major green plant lineages, overview); Chlamydomonas reinhardtii, Zea mays, Sorghum bicolor, Oryza sativa, Physcomitrium patens, Volvox carteri, Populus trichocarpa, Medicago truncatula, Picea sitchensis, Selaginella moellendorffii, Arabidopsis thaliana [Li 2009]
- evolution (the TaOPR1 sequence retains the conserved residues that account for the NADPH- and FMN-binding sites of the OYE family); Triticum aestivum [Dong 2013]
- metabolism (enzyme TaOPR1 stimulated the abscisic acid-dependent stress-responsive pathway); Triticum aestivum [Dong 2013]
- metabolism one of the key genes of the jasmonic acid biosynthesis pathway; Arabidopsis thaliana [Pigolev 2018]
- physiological function (12-oxo-phytodienoic acid reductases are enzymes that catalyze the reduction of double-bonds in alpha,beta-unsaturated aldehydes or ketones and are part of the octadecanoid pathway that converts linolenic acid to jasmonic acid); Chlamydomonas reinhardtii, Zea mays, Sorghum bicolor, Oryza sativa, Physcomitrium patens, Volvox carteri, Populus trichocarpa, Medicago truncatula, Picea sitchensis, Selaginella moellendorffii, Arabidopsis thaliana [Li 2009]
- physiological function (12-oxophytodienoate reductase (OPR) is a key enzyme in the biosynthesis of jasmonic acid (JA), which plays an important role in plant defense responses. Enzyme CsOPR3 plays an important role in jasmonate biosynthesis and tea plant defense against herbivorous insects); Camellia sinensis [Xin 2017]
- physiological function (OPR3 is a bifunctional enzyme with NADPH-dependent alpha,beta-ketoalkene double-bond reductase and monodehydroascorbate reductase activities. OPR3 mutants show a slightly less-reduced ascorbate pool in leaves in line with the MDHAR activity of OPR3 in vitro. OPR3 catalyzes the reduction of a wide spectrum of electrophilic species that share a reactivity toward the glutathione and ascorbate. 12-oxophytodienoic acid reacts with ascorbate to form an ascorbate-12-oxophytodienoic acid adduct, but in addition OPR3 has the ability to regenerate ascorbate from monodehydroascorbate); Arabidopsis thaliana [Maynard 2020]
- physiological function (enzyme TaOPR1 does not interact with jasmonate synthesis or the jasmonate signaling pathway. Rather than serving purely as an antioxidant, TaOPR1 acts during episodes of abiotic stress response as a signaling compound associated with the regulation of the abscisic acid-mediated signaling network. Overexpression of TaOPR1 in wheat significantly enhances the level of salinity tolerance, while its heterologous expression in Arabidopsis thaliana alleviates root growth restriction in the presence of salinity and oxidants and raises the sensitivity to abscisic acid. In Arabidopsis, recombinant TaOPR1 promotes abscisic acid synthesis. and the abscisic acid-dependent stress-responsive pathway. Recombinant TaOPR1 partially rescues the sensitivity of the Arabidopsis thaliana aba2 mutant defective in abscisic acid synthesis to salinity, and improves the activities of reactive oxygen species scavengers and the transcription of their encoding genes while reducing malondialdehyde and reactive oxygen species levels. TaOPR1 enhanced the salinity tolerance of wheat and in transgenic Arabidopsis thaliana. TaOPR1-overexpressing lines show insensitivity to H2O2); Triticum aestivum [Dong 2013]
- physiological function transgenic wheat plants with high AtOPR3 expression levels are characterized by delayed germination, slower growth, late flowering and senescence, and improved tolerance to short-term freezing; Arabidopsis thaliana [Pigolev 2018]

Expression:
- up-regulated (CsOPR3 expression is rapidly induced by mechanical wounding, increased jasmonic acid levels are correlated with the wound-induced CsOPR3 expression. Infection with tea plant pest Ectropis obliqua also induces the enzyme expression. Exogenous jasmonic acid induces the enzyme expression, and induced enzyme expression increases the levels of jasmonate, overview); Camellia sinensis [Xin 2017]
- up-regulated (salinity stress induces a higher level of TaOPR1 expression in the seedling roots of cv. SR3 compared to parental cultivar JN177. This induction is abolished when abscisic acid (ABA) synthesis is inhibited); Triticum aestivum [Dong 2013]
- up-regulated (up-regulated expression in response to drought, hydrogen peroxide and wounding. Accumulation of HvOPR1 mRNA is increased in response to jasmonic acid, salicylic acid and abscisic acid); Hordeum vulgare [Abu-Romman 2012]
- up-regulated (with prolonged cultivation time of grey poplar genotypes, the relative expression patterns of OPR1 increases in root and in shoot. Significantly higher OPR1 transcript levels are detected in the roots of phenotype TP11 and phenotype TP20 after 10 days of Cd treatment, especially in phenotyp TP11 (38.4fold) grown under 0.01 mM Cd, compared to the control. As in the roots, the level of transcription in the leaves is also upregulated after 10 days of Cd treatment. The highest upregulation of ORP1 (16.4fold) is measured in the leaves of phenotype TP20 cultivated with 0.01 mM Cd); Populus tremula x Populus alba [Komarkova 2020]

Localisation:
- the enzyme lacks the OPRII-specific peroximal signal peptide at its C terminus; Triticum aestivum [Dong 2013]
- chloroplast; Capnoides sempervirens [Schaller 1998]
- cytoplasm; Triticum aestivum [Dong 2013]
- cytosol; Capnoides sempervirens [Schaller 1998]
- cytosol (isozyme OPR1); Solanum lycopersicum [Strassner 2002]
- cytosol (isozyme OPR2); Solanum lycopersicum [Strassner 2002]
- cytosol (isozymes OPR1 and OPR2); Arabidopsis thaliana [Strassner 2002]
- peroxisome (OPR3); Arabidopsis thaliana [Beynon 2009]
- peroxisome (isozyme OPR3); Arabidopsis thaliana, Solanum lycopersicum [Strassner 2002]

Source tissue:
- CsOPR3 is highly expressed in flowers, leaves and stems but is weakly expressed in roots and seeds, quantitative real-time PCR tissue expression analysis; Camellia sinensis [Xin 2017]
- isozyme gene expression profiles; Pisum sativum [Matsui 2004]
- weak expression in root, stem, callus, panicle; Oryza sativa [Li 2011]
- callus (abundant expression); Oryza sativa [Li 2011]
- cell suspension culture; Oryza sativa [Sobajima 2003]
- cotyledon; Helianthus annuus, Linum usitatissimum [Vick 1984]
- epicotyl; Pisum sativum [Matsui 2004, Ishiga 2002]
- flower; Arabidopsis thaliana [Biesgen 1999]
- flower (high expression level); Camellia sinensis [Xin 2017]
- fruit; Solanum melongena [Vick 1984]
- kernel; Zea mays [Vick 1986]
- leaf; Triticum aestivum, Avena sativa, Arabidopsis thaliana, Arabidopsis sp., Pisum sativum, Oryza sativa [Vick 1984, Biesgen 1999, Costa 2000, Matsui 2004, Ishiga 2002, Tani 2008, Maynard 2020]
- leaf (HvOPR1 expression is developmentally regulated during primary leaf development); Hordeum vulgare [Abu-Romman 2012]
- leaf (abundant expression); Oryza sativa [Li 2011]
- leaf (hardly observed expression in leaves); Zea mays [Gu 2008]
- leaf (high expression level); Camellia sinensis [Xin 2017]
- leaf (isozyme OPR3, up-regulation in wounded leaves, low activity in unwounded, systemic leaves); Arabidopsis thaliana [Strassner 2002]
- mesophyll; Arabidopsis thaliana [Strassner 2002]
- panicle (abundant expression); Oryza sativa [Li 2011]
- root; Zea mays, Arabidopsis thaliana, Populus tremula x Populus alba [Gu 2008, Beynon 2009, Komarkova 2020]
- root (OPR1 and OPR2, OPR3 poorly expressed); Arabidopsis sp. [Costa 2000]
- root (abundant expression); Oryza sativa [Li 2011]
- root (low expression level); Camellia sinensis [Xin 2017]
- seed (abundant expression); Oryza sativa [Li 2011]
- seed (low expression level); Camellia sinensis [Xin 2017]
- seedling; Zea mays, Solanum melongena, Arabidopsis sp. [Vick 1982, Vick 1984, Vick 1986, Costa 2000, Gu 2008]
- seedling (OPR overexpressing line); Arabidopsis thaliana [Beynon 2009]
- shoot; Arabidopsis thaliana, Populus tremula x Populus alba [Strassner 2002, Komarkova 2020]
- stem (abundant expression); Oryza sativa [Li 2011]
- stem (high expression level); Camellia sinensis [Xin 2017]
- tendril; Bryonia dioica [Biesgen 1999]

Variants:
- construction of isozyme OPR3 mutant plants for subcellular localization study of the isozyme, overview; Arabidopsis thaliana [Strassner 2002]
- overexpression of TaOPR1 in wheat significantly enhances the level of salinity tolerance, while its heterologous expression in Arabidopsis thaliana alleviates root growth restriction in the presence of salinity and oxidants and raises the sensitivity to abscisic acid. In Arabidopsis, recombinant TaOPR1 promotes abscisic acid synthesis. and the abscisic acid-dependent stress-responsive pathway. Recombinant TaOPR1 partially rescues the sensitivity of the Arabidopsis thaliana aba2 mutant defective in abscisic acid synthesis to salinity, and improves the activities of reactive oxygen species scavengers and the transcription of their encoding genes while reducing malondialdehyde and reactive oxygen species levels. After exposure to 200 mM NaCl, the wild-type seedlings become very wilted while the TaOE ones remain fully turgid. The TaOE line shoots and roots are longer than those of the wild type, phenotype, overview. Inconsistent with the positive effect of TaOPR1, the double RNA interference (RNAi) knockdown mutant opr1opr2, from two homologous OPRI genes in Arabidopsis thaliana, do not increase the sensitivity to NaCl treatment, and their phenotypes are comparable to the wild-type. TaOPR1-overexpressing lines show insensitivity to H2O2; Triticum aestivum [Dong 2013]
- E291L (sixfold faster turnover than wild-type. Crystallization in same space group as wild-type, but with strikingly different cell constants. Appears as monomer in the crystal); Solanum lycopersicum [Breithaupt 2006]
- F74Y (OPR3 mutant, change in substrate specificity, similar increase in stereoselectivity is observed for the mutant as compared to the wild-type enzyme); Solanum lycopersicum [Breithaupt 2009]
- F74Y/H244Y (OPR3 double-mutant, reduction of (9S,13S)-12-oxo-phytodienoic acid is slower in the double-mutant as in the wild type enzyme and the single mutants, the protein crystallizes as a monomer with none of the dimer interactions retain); Solanum lycopersicum [Breithaupt 2009]
- H244Y (OPR3 mutant, change in substrate specificity, similar increase in stereoselectivity is observed for the mutant as compared to the wild-type enzyme); Solanum lycopersicum [Breithaupt 2009]
- Y364F (crystallization as a monomer with none of the dimer interactions retained); Solanum lycopersicum [Breithaupt 2006]

Subunits:
- rapid monomer-dimer equilibrium with a high dissociation constant in vitro; Solanum lycopersicum [Breithaupt 2006]
- x * 41000, recombinant His-tagged enzyme, SDS-PAGE; Oryza sativa [Sobajima 2003]
- x * 42000, SDS-PAGE, x * 42690, calculated from sequence; Arabidopsis thaliana [Maynard 2020]
- x * 46000, about, sequence calculation; Triticum aestivum [Dong 2013]
- dimer (OPR3 crystallizes as a self-inhibited dimer); Solanum lycopersicum [Breithaupt 2009]
- dimer (concentration-dependent shift from monomer with 40000 Da at 0.022 mM to dimer with 80000 Da at 0.358 mM, dynamic light scattering); Solanum lycopersicum [Breithaupt 2006]
- dimer (homodimeric protein with one molecule of flavin per monomer); Saccharomyces cerevisiae [Costa 2000]
- homodimer (2 * 41100); Pseudomonas putida [Craig 1998]
- monomer; Solanum lycopersicum [Breithaupt 2001]
- monomer (1 * 42000, OPRI, SDS-PAGE); Capnoides sempervirens [Schaller 1998]
- monomer (1 * 42500, OPRII, SDS-PAGE); Capnoides sempervirens [Schaller 1998]
- monomer (concentration-dependent shift from monomer with 40000 Da at 0.022 mM to dimer with 80000 Da at 0.358 mM, dynamic light scattering); Solanum lycopersicum [Breithaupt 2006]

Molecular weight:
- 40300 Da (calculated from cDNA); Hordeum vulgare [Abu-Romman 2012]
- 41000 Da (x * 41000, recombinant His-tagged enzyme, SDS-PAGE); Oryza sativa [Sobajima 2003]
- 41100 Da (2 * 41100); Pseudomonas putida [Craig 1998]
- 41170 Da (predicted from amino acid sequence); Arabidopsis thaliana [Schaller 1997]
- 42000 Da (OPRI, gel filtration); Capnoides sempervirens [Schaller 1998]
- 42500 Da (OPRII, gel filtration); Capnoides sempervirens [Schaller 1998]
- 54000 Da (gel filtration); Zea mays [Vick 1986]
- 82200 Da; Pseudomonas putida [Craig 1998]

pH optimum:
- 6.8-8; Zea mays [Vick 1986]
- 7.5 (assay at); Pisum sativum, Arabidopsis thaliana, Solanum lycopersicum, Oryza sativa [Matsui 2004, Ishiga 2002, Strassner 2002, Sobajima 2003, Breithaupt 2009, Li 2011]
- 7.5-8 (OPRII); Capnoides sempervirens [Schaller 1998]
- 8.7 (OPRI); Capnoides sempervirens [Schaller 1998]

pH range:
- 5-8.5; Arabidopsis sp. [Costa 2000]
- 5-9; Zea mays [Vick 1986]

Temperature optimum:
- 25 °C (assay at); Pisum sativum, Arabidopsis thaliana, Solanum lycopersicum, Oryza sativa [Matsui 2004, Ishiga 2002, Strassner 2002, Sobajima 2003, Li 2011]

pI:
- 6.52 (sequence calculation); Triticum aestivum [Dong 2013]

Crystal structure:
- 10 mg/ml purified recombinant isozyme OPR3 in 100 mM MES, pH 6.0, 100 mM NaCl, 0.3 mM TCEP, hanging drop vapour diffusion method, 0.002 ml protein solution with equal volume of well solution containing 8.75-10.0% monomethyl ether polyethylene glycol 5000, 0.1 M triethanolamine, pH 8.0, 0.275-0.35 M glycine, crystals are harvested into a cryoprotectant solution containing 12% monomethyl ether polyethylene glycol 5000, 0.1 M triethanolamine, pH 8.0, 0.4 M glycine, and 25% PEG 400, X-ray diffraction structure determination and analysis at 2.0 A resolution, molecular replacement; Arabidopsis thaliana [Malone 2004]
- at 2.0 A resolution, determination of the crystal structures of OPR3 in complex with the ligand p-hydroxybenzaldehyde, structural comparison with the OPR1:(9R,13R)-12-oxophytodienoate complex and further biochemical and mutational analyses reveals that 2 active-site residues, Phe74 and His244 in OPR3 are critical for substrate filtering; Solanum lycopersicum [Breithaupt 2009]
- crystal structure of Arabidopsis thaliana OPR3 in complex with 8-iso prostaglandin A1 (8-iso PGA1) is reported. The crystal structure is solved to 2.6 A. The positioning of 8-iso PGA1 reveals a new binding orientation for substrate in the active site that likely contributes to the relaxed stereospecificity observed for AtOPR3 relative to other OPR's; Arabidopsis thaliana [Han 2011]
- native enzyme and mutants E291L and Y364F. Wild-type enzyme crystallizes as an extraordinary self-inhibiting dimer, dimerization is actively driven by the mutual binding of the two L6 loops into the two active sites; Solanum lycopersicum [Breithaupt 2006]
- one enzyme monomer per asymmetric unit, space group C2221. Enzyme is a member of an alpha/beta barrel fold family of FMN-containing oxidoreductases; Arabidopsis thaliana [Fox 2005]
- OPR1; Solanum lycopersicum [Breithaupt 2001]
- OPR1:p-hydroxybenzaldehyde complex at 2.3 A resolution, determination of the crystal structures of OPR1 in complex with the ligand p-hydroxybenzaldehyde, structural comparison with the OPR1:(9R,13R)-12-oxophytodienoate complex and further biochemical and mutational analyses reveals that 2 active-site residues, Tyr78 and Tyr246 in OPR1 are critical for substrate filtering; Solanum lycopersicum [Breithaupt 2009]

Cloning:
- c-DNA library, gene OPR3 identified; Arabidopsis sp. [Costa 2000]
- cDNA library construction, protein S64, DNA and amino acid sequence determination and analysis, expression in Escherichia coli strain BL21(DE3) as His-tagged protein; Pisum sativum [Ishiga 2002]
- cloned and expressed in Escherichia coli; Hordeum vulgare [Abu-Romman 2012]
- cloning and expression of a gene encoding old yellow enzyme; Saccharomyces pastorianus [Costa 2000]
- cloning, and DNA sequence determination and analysis, expression of gene At2g06050, encoding isozyme OPR3, in Escherichia coli as N-terminally fusion protein fused to S-tag-His6-maltose binding protein; Arabidopsis thaliana [Malone 2004]
- construction of a cDNA library, phylogenetic analysis, DNA and amino acid sequence determination and analysis, expression as His-tagged enzyme in Escherichia coli strain BL21(DE3); Oryza sativa [Sobajima 2003]
- construction of a genomic DNA library, identification and DNA sequence comparison of 6 genes of OPR belonging to the OPR enzyme family subgroup I, which is not required for jasmonate biosynthesis, DNA sequence and gene structure determination and analysis, expression of isozymes in Escherichia coli strain BL21(DE3); Pisum sativum [Matsui 2004]
- construction of a genomic DNA library, identification of 6 genes of OPR belonging to the OPR enzyme family subgroup I, which is not required for jasmonate biosynthesis, DNA sequence and gene structure determination and analysis, expression of isozymes in Escherichia coli strain BL21(DE3); Pisum sativum [Matsui 2004]
- enzyme cloned from its cDNA, open reading frame encodes a 372 amino acids polypeptide, functionally expressed in Escherichia coli; Arabidopsis thaliana [Schaller 1997]
- expressed in Arabidopsis thaliana through transformation with Agrobacterium tumefaciens strain EHA105; Oryza sativa [Tani 2008]
- expressed in Arabidopsis thaliana through transformation with Agrobacterium tumefaciens strain GV3101; Zea mays [Gu 2008]
- expressed in Escherichia coli; Pseudomonas putida, Oryza sativa [Craig 1998, Li 2011]
- expression in Escherichia coli BL21; Solanum lycopersicum [Kudisch 2020]
- expression of His-tagged isozyme OPR1 in Escherichia coli, transient expression of isozyme OPR1 as enhanced-GFP- or RFP-fusion protein in onion epidermal cells for subcellular localization study; Solanum lycopersicum [Strassner 2002]
- expression of His-tagged isozyme OPR2 in Escherichia coli; Solanum lycopersicum [Strassner 2002]
- expression of His-tagged isozyme OPR3 in Escherichia coli, transient expression of isozyme OPR3 as enhanced-GFP- or RFP-fusion protein in onion epidermal cells for subcellular localization study; Solanum lycopersicum [Strassner 2002]
- expression of the 3 isozymes OPR1-3 as N-terminally GST- or His-tagged enzymes in Escherichia coli; Arabidopsis thaliana [Strassner 2002]
- gene CsOPR3, a putative OPR gene, DNA and amino acid sequence determination and analysis, phylogenetic analysis, quantitative real-time PCR expression analysis; Camellia sinensis [Xin 2017]
- gene TaOPR1, TaOPR1 maps to the short arm of the second chromosome of the B genome (2BS), DNA and amino acid sequence determination and analysis, phylogenetic analysis, recombinant overexpression in Arabidopsis thaliana ecotype Col-0. The repression of AtOPR1 by the TaOPR1 transgene suggests a negative feedback regulatory effect, perhaps based on functional redundancy between TaOPR1 and AtOPR1; Triticum aestivum [Dong 2013]
- generating of a jasmonic acid-deficient rice line with suppressed expression of the gene encoding OPR3 with resistance to Magnaporthe grisea by introduction into rice plants by Agrobacterium-mediated transformation, OPR-interfering RNA plants show normal resistance to both an incompatible and a compatible race of Magnaporthe grisea; Oryza sativa [Yara 2008]
- generating of a jasmonic acid-deficient rice line with suppressed expression of the genes encoding OPR1 with resistance to Magnaporthe grisea by introduction into rice plants by Agrobacterium-mediated transformation, OPR-interfering RNA plants show normal resistance to both an incompatible and a compatible race of Magnaporthe grisea; Oryza sativa [Yara 2008]
- OPR DNA and amino acid sequence determination and analysis, comparative genomic analysis of OPR genes, phylogenetic analysis and sequence comparisons, detailed overview; Chlamydomonas reinhardtii, Zea mays, Sorghum bicolor, Oryza sativa, Physcomitrium patens, Volvox carteri, Populus trichocarpa, Medicago truncatula, Picea sitchensis, Selaginella moellendorffii, Arabidopsis thaliana [Li 2009]
- OPR1 and OPR2, two closely related genes encodes 12-oxophytodienoic acid-10,11-reductases; Arabidopsis thaliana [Costa 2000]
- OPR3 expressed in functional form in Escherichia coli, cloning of OPR2 cDNA by reverse transcriptase-polymerase chain reaction, OPR2 expressed in insect cell cultures of Spodoptera frugiperda with transgenic Autographa californica baculoviruses and overexpressed in transgenic Arabidopsis thaliana; Arabidopsis thaliana [Schaller 2000]
- OPR3 mutant enzymes are expressed in Escherichia coli; Solanum lycopersicum [Breithaupt 2009]
- overexpression of Arabidopsis OPR3 in hexaploid wheat (Triticum aestivum) alters plant development and freezing tolerance. Transgenic wheat plants with high AtOPR3 expression levels are characterized by delayed germination, slower growth, late flowering and senescence, and improved tolerance to short-term freezing; Arabidopsis thaliana [Pigolev 2018]
- recombinant expression in Escherichia coli, RNA interference is used to investigate the effect of knockdown expression of OPR1; Arabidopsis thaliana [Beynon 2009]
- recombinant expression in Escherichia coli, RNA interference is used to investigate the effect of knockdown expression of OPR2; Arabidopsis thaliana [Beynon 2009]
- recombinant expression of OPR3 in Escherichia coli; Arabidopsis thaliana [Beynon 2009]
- subcloning of the OPR genes from a lambdaGEM11 genomic library; Arabidopsis thaliana [Biesgen 1999]

References:
[Vick 1982] Vick, B.A.; Zimmerman, D.C. Levels of oxygenated fatty acids in young corn and sunflower plants (1982), Plant Physiol., 69, 1103-1108.
[Vick 1984] Vick, B.A.; Zimmerman, D.C. Biosynthesis of jasmonic acid by several plant species (1984), Plant Physiol., 75, 458-461.
[Vick 1986] Vick, B.A.; Zimmerman, D.C. Characterization of 12-oxo-phytodienoic acid reductase in corn (1986), Plant Physiol., 80, 202-205.
[Schaller 1997] Schaller, F.; Weiler, E.W. Molecular cloning and characterization of 12-oxophytodienoate reductase, an enzyme of the octadecanoid signaling pathway from Arabidopsis thaliana. Structural and functional relationship to yeast old yellow enzyme (1997), J. Biol. Chem., 272, 28066-28072.
[Schaller 1998] Schaller, F.; Hennig, P.; Weiler, E.W. 12-Oxophytodienoate-10,11-reductase: occurrence of two isoenzymes of different specificity against stereoisomers of 12-oxophytodienoic acid (1998), Plant Physiol., 118, 1345-1351.
[Biesgen 1999] Biesgen, C.; Weiler, E. Structure and regulation of OPR1 and OPR2, two closely related genes encoding 12-oxophytodienoic acid-10,11-reductases from Arabidopsis thaliana (1999), Planta, 208, 155-165.
[Costa 2000] Costa, C.L.; Arruda, P.; Benedetti, C.E. An Arabidopsis gene induced by wounding functionally homologous to flavoprotein oxidoreductases (2000), Plant Mol. Biol., 44, 61-71.
[Schaller 2000] Schaller, F.; Biesgen, C.; Muessig, C.; Altmann, T.; Weiler, E.W. 12-Oxophytodienoate reductase 3 (OPR3) is the isoenzyme involved in jasmonate biosynthesis (2000), Planta, 210, 979-984.
[Breithaupt 2001] Breithaupt, C.; Strassner, J.; Breitinger, U.; Huber, R.; Macheroux, P.; Schaller, A.; Clausen, T. X-ray structure of 12-oxophytodienoate reductase 1 provides structural insight into substrate binding and specificity within the family of OYE (2001), Structure, 9, 419-429.
[Matsui 2004] Matsui, H.; Nakamura, G.; Ishiga, Y.; Toshima, H.; Inagaki, Y.; Toyoda, K.; Shiraishi, T.; Ichinose, Y. Structure and expression of 12-oxophytodienoate reductase (subgroup I) genes in pea, and characterization of the oxidoreductase activities of their recombinant products (2004), Mol. Genet. Genomics, 271, 1-10.
[Ishiga 2002] Ishiga, Y.; Funato, A.; Tachiki, T.; Toyoda, K.; Shiraishi, T.; Yamada, T.; Ichinose, Y. Expression of the 12-oxophytodienoic acid 10,11-reductase gene in the compatible interaction between pea and fungal pathogen (2002), Plant Cell Physiol., 43, 1210-1220.
[Strassner 2002] Strassner, J.; Schaller, F.; Frick, U.B.; Howe, G.A.; Weiler, E.W.; Amrhein, N.; Macheroux, P.; Schaller, A. Characterization and cDNA-microarray expression analysis of 12-oxophytodienoate reductases reveals differential roles for octadecanoid biosynthesis in the local versus the systemic wound response (2002), Plant J., 32, 585-601.
[Sobajima 2003] Sobajima, H.; Takeda, M.; Sugimori, M.; Kobashi, N.; Kiribuchi, K.; Cho, E.M.; Akimoto, C.; Yamaguchi, T.; Minami, E.; Shibuya, N.; Schaller, F.; Weiler, E.W.; Yoshihara, T.; Nishida, H.; Nojiri, H.; Omori, T.; Nishiyama, M.; Yamane, H. Cloning and characterization of a jasmonic acid-responsive gene encoding 12-oxophytodienoic acid reductase in suspension-cultured rice cells (2003), Planta, 216, 692-698.
[Malone 2004] Malone, T.E.; Madson, S.E.; Wrobel, R.L.; Jeon, W.B.; Rosenberg, N.S.; Johnson, K.A.; Bingman, C.A.; Smith, D.W.; Phillips, G.N., Jr.; Markley, J.L.; Fox, B.G. X-ray structure of Arabidopsis At2g06050, 12-oxophytodienoate reductase isoform 3 (2004), Proteins, 58, 243-245.
[Breithaupt 2006] Breithaupt, C.; Kurzbauer, R.; Lilie, H.; Schaller, A.; Strassner, J.; Huber, R.; Macheroux, P.; Clausen, T. Crystal structure of 12-oxophytodienoate reductase 3 from tomato: self-inhibition by dimerization (2006), Proc. Natl. Acad. Sci. USA, 103, 14337-14342.
[Fox 2005] Fox, B.G.; Malone, T.E.; Johnson, K.A.; Madson, S.E.; Aceti, D.; Bingman, C.A.; Blommel, P.G.; Buchan, B.; Burns, B.; Cao, J.; Cornilescu, C.; Doreleijers, J.; Ellefson, J.; Frederick, R.; Geetha, H.; Hruby, D.; Jeon, W.B.; Kimball, T.; Kunert, J.; Markley, J.L.; Newman, C.; Olson, A.; Peterson, F.C.; Phillips, G.N.; Primm, J.; Ramirez, B.; Rosenberg, N.S.; Runnels, M.; Seder, K.; Shaw, J.; Smith, D.W.; Sreenath, H.; Song, J.; Sussman, M.R.; Thao, S.; Troestler, D.; Tyler, E.; Tyler, R.; Ulrich, E.; Vinarov, D.; Vojtik, F.; Volkman, B.F.; Wesenberg, G.; Wrobel, R.L.; Zhang, J.; Zhao, Q.; Zolnai, Z. X-ray structure of Arabidopsis At1g77680, 12-oxophytodienoate reductase isoform 1 (2005), Proteins, 61, 206-208.
[Craig 1998] Craig, D.H.; Moody, P.C.; Bruce, N.C.; Scrutton, N.S. Reductive and oxidative half-reactions of morphinone reductase from Pseudomonas putida M10: a kinetic and thermodynamic analysis (1998), Biochemistry, 37, 7598-7607.
[Hall 2007] Hall, M.; Stueckler, C.; Kroutil, W.; Macheroux, P.; Faber, K. Asymmetric bioreduction of activated alkenes using cloned 12-oxophytodienoate reductase isoenzymes OPR-1 and OPR-3 from Lycopersicon esculentum (tomato): a striking change of stereoselectivity (2007), Angew. Chem., 46, 3934-3937.
[Engelberth 2007] Engelberth, J.; Seidl-Adams, I.; Schultz, J.C.; Tumlinson, J.H. Insect elicitors and exposure to green leafy volatiles differentially upregulate major octadecanoids and transcripts of 12-oxo phytodienoic acid reductases in Zea mays (2007), Mol. Plant Microbe Interact., 20, 707-716.
[Gu 2008] Gu, D.; Liu, X.; Wang, M.; Zheng, J.; Hou, W.; Wang, G.; Wang, J. Overexpression of ZmOPR1 in Arabidopsis enhanced the tolerance to osmotic and salt stress during seed germination (2008), Plant Sci., 174, 124-130.
[Tani 2008] Tani, T.; Sobajima, H.; Okada, K.; Chujo, T.; Arimura, S.; Tsutsumi, N.; Nishimura, M.; Seto, H.; Nojiri, H.; Yamane, H. Identification of the OsOPR7 gene encoding 12-oxophytodienoate reductase involved in the biosynthesis of jasmonic acid in rice (2008), Planta, 227, 517-526.
[Yara 2008] Yara, A.; Yaeno, T.; Hasegawa, M.; Seto, H.; Seo, S.; Kusumi, K.; Iba, K. Resistance to Magnaporthe grisea in transgenic rice with suppressed expression of genes encoding allene oxide cyclase and phytodienoic acid reductase (2008), Biochem. Biophys. Res. Commun., 376, 460-465.
[Breithaupt 2009] Breithaupt, C.; Kurzbauer, R.; Schaller, F.; Stintzi, A.; Schaller, A.; Huber, R.; Macheroux, P.; Clausen, T. Structural basis of substrate specificity of plant 12-oxophytodienoate reductases (2009), J. Mol. Biol., 392, 1266-1277.
[Beynon 2009] Beynon, E.R.; Symons, Z.C.; Jackson, R.G.; Lorenz, A.; Rylott, E.L.; Bruce, N.C. The role of oxophytodienoate reductases in the detoxification of the explosive 2,4,6-trinitrotoluene by Arabidopsis (2009), Plant Physiol., 151, 253-261.
[Li 2009] Li, W.; Liu, B.; Yu, L.; Feng, D.; Wang, H.; Wang, J. Phylogenetic analysis, structural evolution and functional divergence of the 12-oxo-phytodienoate acid reductase gene family in plants (2009), BMC Evol. Biol., 9, 90.
[Abu-Romman 2012] Abu-Romman, S. Molecular cloning and expression of 12-oxophytodienoic acid reductase gene from barley (2012), Aust. J. Crop Sci., 6, 649-655.
[Li 2011] Li, W.; Zhou, F.; Liu, B.; Feng, D.; He, Y.; Qi, K.; Wang, H.; Wang, J. Comparative characterization, expression pattern and function analysis of the 12-oxo-phytodienoic acid reductase gene family in rice (2011), Plant Cell Rep., 30, 981-995.
[Han 2011] Han, B.; Malone, T.; Kim, D.; Bingman, C.; Kim, H.; Fox, B.; Phillips Jr., G. Crystal structure of Arabidopsis thaliana 12-oxophytodienoate reductase isoform 3 in complex with 8-iso prostaglandin A 1 (2011), Proteins, 79, 3236-3241.
[Xin 2017] Xin, Z.; Zhang, J.; Ge, L.; Lei, S.; Han, J.; Zhang, X.; Li, X.; Sun, X. A putative 12-oxophytodienoate reductase gene CsOPR3 from Camellia sinensis, is involved in wound and herbivore infestation responses (2017), Gene, 615, 18-24 .
[Dong 2013] Dong, W.; Wang, M.; Xu, F.; Quan, T.; Peng, K.; Xiao, L.; Xia, G. Wheat oxophytodienoate reductase gene TaOPR1 confers salinity tolerance via enhancement of abscisic acid signaling and reactive oxygen species scavenging (2013), Plant Physiol., 161, 1217-1228 .
[Pigolev 2018] Pigolev, A.V.; Miroshnichenko, D.N.; Pushin, A.S.; Terentyev, V.V.; Boutanayev, A.M.; Dolgov, S.V.; Savchenko, T.V. Overexpression of Arabidopsis OPR3 in hexaploid wheat (Triticum aestivum L.) alters plant development and freezing tolerance (2018), Int. J. Mol. Sci., 19, 3989 .
[Kudisch 2020] Kudisch, B.; Oblinsky, D.G.; Black, M.J.; Zieleniewska, A.; Emmanuel, M.A.; Rumbles, G.; Hyster, T.K.; Scholes, G.D. Active-site environmental factors customize the photophysics of photoenzymatic old yellow enzymes (2020), J. Phys. Chem. B, 124, 11236-11249 .
[Komarkova 2020] Komarkova, M.; Chromy, J.; Pokorna, E.; Soudek, P.; Machova, P. Physiological and transcriptomic response of grey poplar (Populus x canescens Aiton Sm.) to cadmium stress (2020), Plants (Basel), 9, 1485 .
[Maynard 2020] Maynard, D.; Kumar, V.; Sproi, J.; Dietz, K.J. 12-Oxophytodienoic acid reductase 3 (OPR3) functions as NADPH-dependent alpha,beta-ketoalkene reductase in detoxification and monodehydroascorbate reductase in redox homeostasis (2020), Plant Cell Physiol., 61, 584-595 .